Inhibition, Pyruvate dehydrogenase kinase (PDK) enzyme leads to Increased, Induction of pyruvate dehydrogenase (PDH)
Key event relationship 716, AOP-Wiki
Upstream event: Inhibition, Pyruvate dehydrogenase kinase (PDK) enzyme
Downstream event: Increased, Induction of pyruvate dehydrogenase (PDH)

Part of:
- Inhibition of pyruvate dehydrogenase kinase leading to hepatocellular adenomas and carcinomas (in mouse and rat) (AOP 108)